N(6),2'-O-dimethyladenosine + 2-oxoglutarate + O2 = N(6)-methyladenosine + formaldehyde + succinate + CO2
Rhea reaction RHEA:88691

Left side:
- N(6),2'-O-dimethyladenosine [N6,2'-O-dimethyladenosine]: CHEBI:229469; formula C12H17N5O4, charge 0
- 2-oxoglutarate [2-oxoglutarate(2−)]: CHEBI:16810; formula C5H4O5, charge -2; SMILES O=C([O-])CCC(=O)C(=O)[O-]
- O2 [dioxygen]: CHEBI:15379; formula O2, charge 0; SMILES O=O
Right side:
- N(6)-methyladenosine [N6-methyladenosine]: CHEBI:21891; formula C11H15N5O4, charge 0; SMILES CNc1ncnc2c1ncn2[C@@H]1O[C@H](CO)[C@@H](O)[C@H]1O
- formaldehyde: CHEBI:16842; formula CH2O, charge 0; SMILES C=O
- succinate [succinate(2−)]: CHEBI:30031; formula C4H4O4, charge -2; SMILES O=C([O-])CCC(=O)[O-]
- CO2 [carbon dioxide]: CHEBI:16526; formula CO2, charge 0; SMILES O=C=O
Status: approved, chemically balanced.

Literature: PMID:41404801
